Pathway figure: DenHunt - A Comprehensive Database of the Intricate Network of Dengue-Human Interactions
Paper: DenHunt - A Comprehensive Database of the Intricate Network of Dengue-Human Interactions. Prashanthi Karyala, et al. PLoS Negl Trop Dis. 2016 Sep;10(9):e0004965. PMC5019383, F3
Automatic matches of the figure's words to Homo sapiens gene names (unchecked): LAT, ATM, BLNK, BCR, SYK, LYN, TRAF6, XIAP, TRADD, TRIM23, LBP, CD14, TIRAP, MT-CO2, IL19, TLR4, CNTF, EGF, NGF, LTA, LTB, RELB, IFNE

Caption: The dengue virus interacting proteins are mapped to the KEGG pathways using the “Search&Colour Pathway” tool from the KEGG database. The proteins that are involved in direct interactions are colored orange, indirect interactions are colored in pink, up-regulated proteins are colored red and down-regulated proteins are colored green. The viral components are depicted as blue hexagons. represents NF-κB and 3b RIG-I-like receptor signaling pathway.
